PTGES2, prostaglandin E synthase 2 (Homo sapiens)
=================================================

Lipid-related gene in the LIPID MAPS Proteome Database (LMP003154). Gene ID 80142. UniProt Q9H7Z7.

Synonyms: C9orf15; GBF-1; GBF1; PGES2; mPGES-2
Map Location: 9q34.11
Summary: The protein encoded by this gene is a membrane-associated prostaglandin E synthase, which catalyzes the conversion of prostaglandin H2 to prostaglandin E2. This protein also has been shown to activate the transcription regulated by a gamma-interferon-activated transcription element (GATE). Multiple transcript variants have been found for this gene. [provided by RefSeq, Jun 2009]
KEGG pathways: Arachidonic acid metabolism; Metabolic pathways
GO function: DNA binding (IEA)
GO process: positive regulation of transcription, DNA-templated (IEA); secretion (IEA)
GO component: cytosol (IEA); mitochondrion (IEA); nucleus (IEA)
Domains: Glutathione S-transferase, C-terminal; Glutathione S-transferase, C-terminal-like